Curated chemical-gene interactions, Comparative Toxicogenomics Database
Organism: Oryctolagus cuniculus

Effects on cell and tissue processes:
- the compound affects the reaction [Adenosine Triphosphate results in increased proton transmembrane transport], in Kidney (PMID 2461097)
- the compound affects the reaction [Ethylmaleimide results in decreased proton transmembrane transport], in Colon, Membranes (PMID 3021724)

Compound: Chlorides (MeSH D002712)
